MNXR167876: reaction in the MetaNetX namespace

Reaction: (9Z,12Z)-octadecadienoate + H(+) + 1-hexadecanoyl-sn-glycero-3-phosphoethanolamine = 1-hexadecanoyl-2-(9Z,12Z-octadecadienoyl)-sn-glycero-3-phosphoethanolamine + H2O
Mass and charge balanced.
Compounds:
- (9Z,12Z)-octadecadienoate (MNXM1108069; chebi:30245), C18H31O2, charge -1, SMILES CCCCC/C=C\C/C=C\CCCCCCCC(=O)[O-]
- H(+) (MNXM1; mnx:PROTON), H, charge 1, SMILES [H+]
- 1-hexadecanoyl-sn-glycero-3-phosphoethanolamine (MNXM32511; chebi:73004), C21H44NO7P, charge 0, SMILES CCCCCCCCCCCCCCCC(=O)OC[C@@H](O)COP(=O)([O-])OCC[NH3+]
- 1-hexadecanoyl-2-(9Z,12Z-octadecadienoyl)-sn-glycero-3-phosphoethanolamine (MNXM32503; chebi:73008), C39H74NO8P, charge 0, SMILES CCCCC/C=C\C/C=C\CCCCCCCC(=O)O[C@H](COC(=O)CCCCCCCCCCCCCCC)COP(=O)([O-])OCC[NH3+]
- H2O (WATER; mnx:WATER), H2O, charge 0, SMILES [H]O[H]

The same reaction in each source database:
- Rhea 40815: 1-hexadecanoyl-2-(9Z,12Z-octadecadienoyl)-sn-glycero-3-phosphoethanolamine + H2O = 1-hexadecanoyl-sn-glycero-3-phosphoethanolamine + (9Z,12Z)-octadecadienoate + H(+)
